zetaCOP, Coat Protein (coatomer) zeta (Drosophila melanogaster)

Lipid-related gene in the LIPID MAPS Proteome Database (LMP008866). Gene ID 39862. UniProt Q9VV89, Q8IQP1, Q8IQP2.

Synonyms: CG3948; copz1; CT13124; Dmel\CG3948; zeta-Cop; zetaCop
Map Location: 73B5-73B6
GO function: oxidoreductase activity (IEA)
GO process: phagocytosis (IMP); protein transport (IEA); regulation of lipid storage (IDA)
GO component: membrane (IEA); viral capsid (IEA)
Domains: AP complex, mu/sigma subunit; Longin-like domain